4-methylphenyl adenosylcobamide 5'-phosphate (cpd34381) in ModelSEED biochemistry

formula C70H97CoN16O21P2, charge -2, mass 1619.508; SMILES CC1=C2[N]3[C@H]([C@H](CC(N)=O)[C@@]2(C)CCC(=O)NC[C@@H](C)OP(=O)([O-])O[C@H]2[C@@H](O)[C@@H](Oc4ccc(C)cc4)O[C@@H]2COP(=O)([O-])[O-])[C@]2(C)[N+]4=C(C(C)=C5[N+]6=C(C=C7[N+](=C1[C@@H](CCC(N)=O)C7(C)C)[Co-2]364[CH2][C@H]1O[C@@H](n3cnc4c(N)ncnc43)[C@H](O)[C@@H]1O)[C@@H](CCC(N)=O)[C@]5(C)CC(N)=O)[C@@H](CCC(N)=O)[C@]2(C)CC(N)=O; InChIKey JODHXFLGOJGXFO-WQIXFEILSA-K

Synonyms: 4-methylphenyl-Cobeta-adenosylcobamide 5'-phosphate; p-cresolyl adenosylcobamide 5'-phosphate

MetaCyc CPD-20828

Formed in:
- Adenosylcobinamide-GDP + 4-methylphenyl 5-phospho-alpha-D-ribofuranoside <=> H+ + GMP + 4-methylphenyl adenosylcobamide 5'-phosphate (rxn45708)
Consumed in:
- H2O + 4-methylphenyl adenosylcobamide 5'-phosphate <=> Phosphate + 4-methylphenyl adenosylcobamide (rxn42500)